superpathway of geranylgeranyldiphosphate biosynthesis I (via mevalonate)

Organisms with evidence: Pseudomonas simiae, Homo sapiens, Enterococcus faecalis, Clostridium kluyveri, Cupriavidus necator, Metallosphaera sedula, Escherichia coli str. K-12 substr. MG1655, Cereibacter sphaeroides, Clostridium acetobutylicum ATCC 824, Methylibium petroleiphilum PM1, Saccharomyces cerevisiae, Arabidopsis thaliana, Methanothermococcus thermolithotrophicus, Mycosarcoma maydis, Haloferax volcanii, Saccharolobus solfataricus, Thermoplasma acidophilum, Methanocaldococcus jannaschii, Methanosarcina mazei Go1, Saccharolobus shibatae, Halobacterium salinarum NRC-1, Hevea brasiliensis, Penicillium aethiopicum, Methanothermobacter marburgensis str. Marburg, Mentha x piperita, Capsicum annuum, Artemisia annua, Ips pini, Clarkia breweri, Aspergillus stellatus, Ginkgo biloba, Mycobacterium tuberculosis H37Rv, Solanum lycopersicum, Diaporthe amygdali, Croton sublyratus, Pantoea agglomerans, Rhodobacter capsulatus, Alternaria brassicicola ATCC 96836, Penicillium paxilli ATCC 26601, Aspergillus clavatus
Source: MetaCyc

Identifier: PWY-5910
Synonyms: GGPP biosynthesis
Pathway class: Diterpenoid Biosynthesis; Geranylgeranyl Diphosphate Biosynthesis
Part of: Methanobacterium thermoautotrophicum biosynthetic metabolism
Sub-pathways: geranylgeranyl diphosphate biosynthesis; trans, trans-farnesyl diphosphate biosynthesis; mevalonate pathway I (eukaryotes and bacteria)
Linked pathways: geranylgeranyl diphosphate -> geranylgeranyl diphosphate + a protein that ends with a CaaL sequence => a geranylgeranylated protein that ends with a CaaL sequence + diphosphate -> geranylgeranyl diphosphate + a protein that ends with a CaaL sequence => a geranylgeranylated protein that ends with a CaaL sequence + diphosphate
Expected taxonomic range: Eukaryota; Bacteria
Key reactions: mevalonate diphosphate decarboxylase; 3-hydroxy-3methylglutary-CoA reductase; farnesyl diphosphate synthase

Reactions in order:
1. 2 acetyl-CoA <=> acetoacetyl-CoA + coenzyme A (EC 2.3.1.16, 2.3.1.9; ACETYL-COA-ACETYLTRANSFER-RXN)
   enzyme: acetyl-CoA C-acetyltransferase [Pseudomonas simiae], encoded by PS417_10515 (A0A1N7U0F8)
   enzyme: acetyl-CoA acetyltransferase [Homo sapiens], encoded by ACAT1 (P24752); activated by Na+ (allosteric), K+ (allosteric)
   enzyme: acetyl-CoA C-acetyltransferase [Enterococcus faecalis], encoded by mvaE (Q9FD70); inhibited by coenzyme A (competitive)
   enzyme: acetyl-CoA acetyltransferase [Clostridium kluyveri], encoded by thlA1 (A5N3I5); cofactors: L-selenomethionine
   enzyme: acetyl-CoA C-acetyltransferase, gene not recorded (protein acetyl-CoA C-acetyltransferase monomer)
   enzyme: acetyl-CoA acetyltransferase [Cupriavidus necator], encoded by phbA (H16_A1438)
   enzyme: acetyl-CoA C-acetyltransferase [Cupriavidus necator], encoded by bktB (H16_A1445)
   enzyme: acetoacetyl-CoA β-ketothiolase [Metallosphaera sedula], encoded by Msed_0656 (A4YEH9)
   enzyme: acetoacetyl-CoA thiolase, gene not recorded
   enzyme: acetyl-CoA acetyltransferase [Escherichia coli], encoded by atoB (b2224); inhibited by acetoacetyl-CoA; located in cytosol
   enzyme: acetyl-CoA acetyltransferase [Cereibacter sphaeroides], encoded by phaA (Q3IZW1)
   enzyme: acetyl-CoA acetyltransferase [Homo sapiens], encoded by ACAT2 (Q9BWD1)
   enzyme: acetyl-CoA acetyltransferase [Clostridium acetobutylicum], encoded by thl (CA_C2873); inhibited by iodoacetamide, 5,5'-dithio-bis-2-nitrobenzoate, coenzyme A (competitive), ATP, butanoyl-CoA; located in cytosol
   enzyme: acetyl-CoA C-acetyltransferase [Methylibium petroleiphilum PM1], encoded by Mpe_A3367 (A2SL81)
   enzyme: acetyl-CoA acetyltransferase [Saccharomyces cerevisiae], encoded by ERG10 (YPL028W); located in cytoplasm
   enzyme: acetyl-CoA acetyltransferase [Arabidopsis thaliana], encoded by AACT2, AACT1
   enzyme: acetyl-CoA acetyltransferase [Methanothermococcus thermolithotrophicus], encoded by mvaE (A0A384E138)
2. acetoacetyl-CoA + H2O + acetyl-CoA <=> H+ + coenzyme A + (S)-3-hydroxy-3-methylglutaryl-CoA (EC 2.3.3.10; HYDROXYMETHYLGLUTARYL-COA-SYNTHASE-RXN)
   enzyme: hydroxymethylglutaryl-CoA synthase [Homo sapiens], encoded by HMGCS1 (Q01581), HMGCS2 (P54868)
   enzyme: hydroxymethylglutaryl-CoA synthase [Enterococcus faecalis], encoded by mvaS (Q9FD71); cofactors: Mg2+
   enzyme: hydroxymethyl glutaryl-CoA synthase [Ustilago maydis], encoded by Hcs1 (UMAG_05362)
   enzyme: hydroxymethylglutaryl-CoA synthase [Saccharomyces cerevisiae], encoded by hmgS (YML126C); inhibited by Cd2+, 2-bromoacetyl CoA, acetoacetyl-CoA (competitive), (S)-3-hydroxy-3-methylglutaryl-CoA (competitive), phenylarsenious oxide, coenzyme A, N-ethylmaleimide, p-chloromercuribenzoate, arsenite
   enzyme: hydroxymethylglutaryl CoA synthase [Arabidopsis thaliana], encoded by BAP1 (At4g11820)
   enzyme: hydroxymethylglutaryl-CoA synthase [Haloferax volcanii], encoded by hmgB (HVO_2419)
   enzyme: hydroxymethylglutaryl-CoA synthase [Methanothermococcus thermolithotrophicus], encoded by hmgS (A0A384E143)
3. 2 H+ + 2 NADPH + (S)-3-hydroxy-3-methylglutaryl-CoA <=> 2 NADP+ + coenzyme A + (R)-mevalonate (EC 1.1.1.34; 1.1.1.34-RXN)
   enzyme: 3-hydroxy-3-methylglutaryl-coenzyme A reductase [Homo sapiens], encoded by HMGCR (P04035); inhibited by cholesterol
   enzyme: 3-hydroxy-3-methylglutaryl-CoA reductase [Saccharomyces cerevisiae], encoded by HMG1 (YML075C); inhibited by ergosterol; located in membrane
   enzyme: 3-hydroxy-3-methylglutaryl-coenzyme A reductase [Sulfolobus solfataricus], encoded by hmgA (SSO0531)
   enzyme: 3-hydroxy-3-methylglutaryl coenzyme A reductase [Arabidopsis thaliana], encoded by HMG1 (At1g76490)
   enzyme: hydroxymethylglutaryl-CoA reductase [Enterococcus faecalis], encoded by mvaE (Q9FD70); inhibited by fluvastatin (competitive)
   enzyme: 3-hydroxy-3methylglutary-CoA reductase [Saccharomyces cerevisiae], encoded by HMG2 (YLR450W); inhibited by ergosterol; located in membrane
   enzyme: 3-hydroxy-3methylglutary-CoA reductase [Thermoplasma acidophilum], encoded by mvaA (Q9C4N0)
   enzyme: 3-hydroxy-3methylglutary-CoA reductase [Haloferax volcanii], encoded by hmgA (HVO_2583)
   enzyme: 3-hydroxy-3methylglutary-CoA reductase [Methanothermococcus thermolithotrophicus], encoded by hmgA (A0A4V8GZY0)
4. (R)-mevalonate + ATP <=> H+ + (R)-5-phosphomevalonate + ADP (EC 2.7.1.36; MEVALONATE-KINASE-RXN)
   enzyme: mevalonate kinase [Methanocaldococcus jannaschii], encoded by mvk (MJ1087)
   enzyme: mevalonate kinase, gene not recorded
   enzyme: mevalonate kinase [Methanosarcina mazei], encoded by mvk (Q8PW39)
   enzyme: mevalonate kinase [Saccharomyces cerevisiae], encoded by ERG12 (YMR208W); located in cytoplasm
   enzyme: mevalonate kinase [Arabidopsis thaliana], encoded by MVK (At5g27450)
   enzyme: mevalonate kinase [Homo sapiens], encoded by MVK (Q03426); activated by (2E,6E)-farnesyl diphosphate (allosteric); inhibited by geranyl diphosphate
5. (R)-5-phosphomevalonate + ATP <=> (R)-mevalonate diphosphate + ADP (EC 2.7.4.2; PHOSPHOMEVALONATE-KINASE-RXN)
   enzyme: phosphomevalonate kinase, gene not recorded
   enzyme: phosphomevalonate kinase [Homo sapiens], encoded by PMVK (Q15126); located in peroxisomal lumen
   enzyme: phosphomevalonate kinase [Saccharomyces cerevisiae], encoded by ERG8 (YMR220W); located in cytoplasm
6. (R)-mevalonate diphosphate + ATP => isopentenyl diphosphate + CO2 + ADP + phosphate (EC 4.1.1.33; DIPHOSPHOMEVALONTE-DECARBOXYLASE-RXN)
   enzyme: mevalonate diphosphate decarboxylase [Arabidopsis thaliana], encoded by MVD1 (At2g38700)
   enzyme: mevalonate diphosphate decarboxylase [Saccharomyces cerevisiae], encoded by MVD1 (YNR043W)
   enzyme: diphosphomevalonate decarboxylase [Homo sapiens], encoded by MVD (P53602); inhibited by diphosphoglycolyl proline (competitive)
7. prenyl diphosphate <=> isopentenyl diphosphate (EC 5.3.3.2; IPPISOM-RXN)
   enzyme: IPP isomerase [Saccharomyces cerevisiae], encoded by IDI1 (YPL117C); located in cytoplasm
   enzyme: isopentenyl diphosphate isomerase [Arabidopsis thaliana], encoded by IPP2 (At3g02780), IPP1 (At5g16440)
   enzyme: isopentenyl-diphosphate delta-isomerase [Homo sapiens], encoded by IDI1 (Q13907); activated by Mg2+ (allosteric); located in peroxisome
   enzyme: isopentenyl-diphosphate Δ-isomerase [Escherichia coli], encoded by idi (b2889); cofactors: Zn2+, Mg2+; inhibited by bromohydrin of isopentenyl pyrophosphate, iodoacetamide; located in cytosol
   enzyme: isopentenyl-diphosphate delta-isomerase [Homo sapiens], encoded by IDI2 (Q9BXS1); located in peroxisome
   enzyme: isopentenyl-diphosphate δ-isomerase [Sulfolobus shibatae], encoded by fni (J5U23_00185); cofactors: Mg2+, FMN
   enzyme: isopentenyl pyrophosphate isomerase, gene not recorded
   enzyme: IPP isomerase [Halobacterium sp. NRC-1], encoded by idiA (A0A4D6GUU4)
   enzyme: IPP isomerase [Methanocaldococcus jannaschii], encoded by fni (MJ0862)
8. prenyl diphosphate + isopentenyl diphosphate => geranyl diphosphate + diphosphate (EC 2.5.1.1; GPPSYN-RXN)
   enzyme: dimethylallyltransferase [Saccharomyces cerevisiae], encoded by FPP1 (YJL167W); located in cytoplasm
   enzyme: dimethylallyltransferase [Homo sapiens], encoded by FDPS (P14324); cofactors: Mg2+
   enzyme: geranyl pyrophosphate synthase [Hevea brasiliensis], encoded by hbgg (Q94ID7)
   enzyme: geranyl diphosphate synthase [Penicillium aethiopicum], encoded by VrtD (D7PHZ5)
   enzyme: geranylpyrophosphate synthase [Arabidopsis thaliana], encoded by GPPS (At2g34630); located in chloroplast
   enzyme: dimethylallyltranstransferase [Methanothermobacter marburgensis], encoded by idsA (MTBMA_c05390); activated by Mn2+ (allosteric), Mg2+ (allosteric)
   enzyme: geranyl pyrophosphate synthase [Mentha x piperita], encoded by GPPS-lsu (Q9SBR3) + GPPS-ssu (Q9SBR4); inhibited by zoledronate (competitive), pamidronate, minodronate (competitive), alendronate, herbicide 14A, risedronate
   enzyme: geranyl diphosphate synthase, gene not recorded (protein GPPS.SSU + GPPS.LSU)
   enzyme: geranyl diphosphate synthase, gene not recorded (protein stellata-2,6,19-triene synthase); cofactors: Mg2+
   enzyme: geranyl pyrophosphate synthase [Capsicum annuum], encoded by GGPPS (P80042)
   enzyme: dimethylallyltransferase [Homo sapiens], encoded by GGPS1 (O95749)
   enzyme: dimethylallyltranstransferase [Artemisia annua], encoded by FPS1 (CTI12_AA043570)
   enzyme: dimethylallyltranstransferase [Arabidopsis thaliana], encoded by FPS1 (At5g47770)
   enzyme: geranyl diphosphate synthase [Escherichia coli], encoded by ispA (b0421); cofactors: Mg2+; inhibited by iodoacetamide; located in cytosol
   enzyme: geranyl diphosphate synthase [Ips pini], encoded by GPPS (Q58GE8)
   enzyme: geranyl diphosphate synthase [Clarkia breweri], encoded by GPPS.LSU, GPPS.SSU
   enzyme: geranyl diphosphate synthase [Aspergillus stellatus], encoded by Stl-SS
   follows step 6
9. geranyl diphosphate + isopentenyl diphosphate => (2E,6E)-farnesyl diphosphate + diphosphate (EC 2.5.1.10; FPPSYN-RXN)
   enzyme: farnesyl diphosphate synthase, gene not recorded (protein stellata-2,6,19-triene synthase); cofactors: Mg2+
   enzyme: ω,E,E-farnesyl diphosphate synthase [Homo sapiens], encoded by GGPS1 (O95749)
   enzyme: ω,E,E-farnesyl diphosphate synthase [Ginkgo biloba], encoded by FPS (Q5YJK5); located in cytosol
   enzyme: ω,E,E-farnesyl diphosphate synthase [Mycobacterium tuberculosis], encoded by Rv3398c; cofactors: Mg2+
   enzyme: ω,E,E-farnesyl diphosphate synthase [Capsicum annuum], encoded by GGPPS (P80042)
   enzyme: ω,E,E-farnesyl diphosphate synthase [Arabidopsis thaliana], encoded by FPS1 (At5g47770), FPS2 (At4g17190)
   enzyme: ω,E,E-farnesyl diphosphate synthase [Methanothermobacter marburgensis], encoded by idsA (MTBMA_c05390); activated by Mg2+ (allosteric), Mn2+ (allosteric)
   enzyme: farnesyl diphosphate synthase [Escherichia coli], encoded by ispA (b0421); cofactors: Mg2+; inhibited by iodoacetamide; located in cytosol
   enzyme: ω,E,E-farnesyl diphosphate synthase [Homo sapiens], encoded by FDPS (P14324); cofactors: Mg2+
   enzyme: farnesyl pyrophosphate synthase [Hevea brasiliensis], encoded by hbgg (Q94ID7)
   enzyme: farnesyl diphosphate synthase, gene not recorded (protein phomopsene synthase)
   enzyme: ω,E,E-farnesyl diphosphate synthase [Saccharomyces cerevisiae], encoded by FPP1 (YJL167W); located in cytoplasm
   enzyme: farnesyl diphosphate synthase [Solanum lycopersicum], encoded by LeFPS1 (O65004); cofactors: Mg2+
   enzyme: farnesyl diphosphate synthase [Diaporthe amygdali], encoded by PS
   enzyme: farnesyl diphosphate synthase [Aspergillus stellatus], encoded by Stl-SS
   follows step 6, 7
10. (2E,6E)-farnesyl diphosphate + isopentenyl diphosphate => geranylgeranyl diphosphate + diphosphate (EC 2.5.1.29; FARNESYLTRANSTRANSFERASE-RXN)
   enzyme: ω,E,E,E-geranyl-geranyl diphosphate synthase [Methanothermobacter marburgensis], encoded by idsA (MTBMA_c05390); activated by Mn2+ (allosteric), Mg2+ (allosteric)
   enzyme: farnesyltranstransferase [Homo sapiens], encoded by GGPS1 (O95749)
   enzyme: geranylgeranyl pyrophosphate synthase [Arabidopsis thaliana], encoded by GGPS3 (At3g14550), GGPS1 (At4g36810); located in chloroplast, etioplast
   enzyme: geranylgeranyl diohosphate synthase, gene not recorded (protein phomopsene synthase)
   enzyme: geranylgeranyl pyrophosphate synthase [Arabidopsis thaliana], encoded by GGPS2 (At2g23800), GGPS4 (At2g18640); located in endoplasmic reticulum
   enzyme: geranylgeranyl pyrophosphate synthase [Croton sublyratus], encoded by GGPP (Q9SSU0)
   enzyme: geranylgeranyl diphosphate synthase [Pantoea agglomerans], encoded by crtE (P22873)
   enzyme: farnesyltranstransferase [Rhodobacter capsulatus], encoded by crtE (RCAP_rcc00684)
   enzyme: geranylgeranyl pyrophosphate synthase [Capsicum annuum], encoded by GGPPS (P80042)
   enzyme: geranylgeranyl pyrophosphate synthase [Hevea brasiliensis], encoded by hbgg (Q94ID7)
   enzyme: farnesyltranstransferase [Saccharomyces cerevisiae], encoded by BTS1 (YPL069C)
   enzyme: fusicoccadiene synthase [Diaporthe amygdali], encoded by PaDC4:GGS (A2PZA5)
   enzyme: geranylgeranyl diphosphate synthase [Alternaria brassicicola ATCC 96836], encoded by FS (C9K2Q3)
   enzyme: geranylgeranyl pyrophosphate synthase [Arabidopsis thaliana], encoded by GGPS6 (At1g49530); located in mitochondrion
   enzyme: geranylgeranyl diphosphate synthase [Penicillium paxilli ATCC 26601], encoded by paxG (Q9C446); located in peroxisome
   enzyme: geranylgeranyl diphosphate synthase [Aspergillus clavatus], encoded by OC (ACLA_076850); cofactors: Mg2+
   enzyme: geranylgeranyl diphosphate synthase, gene not recorded (protein stellata-2,6,19-triene synthase); cofactors: Mg2+
   enzyme: geranylgeranyl pyrophosphate synthase [Diaporthe amygdali], encoded by PS
   enzyme: geranylgeranyl pyrophosphate synthase [Aspergillus stellatus], encoded by Stl-SS
   follows step 6, 7

Genes (72): PS417_10515, ACAT1, mvaE, thlA1, phbA, bktB, Msed_0656, atoB, phaA, ACAT2, thl, Mpe_A3367, ERG10, AACT2, AACT1, HMGCS1, HMGCS2, mvaS, Hcs1, hmgS, BAP1, hmgB, HMGCR, HMG1, hmgA, HMG2, mvaA, mvk, ERG12, MVK, PMVK, ERG8, MVD1, MVD, IDI1, IPP2, idi, IDI2, fni, IPP1, idiA, FPP1, FDPS, hbgg, VrtD, GPPS, idsA, GPPS-lsu, GPPS-ssu, GGPPS, GGPS1, FPS1, ispA, GPPS.LSU, GPPS.SSU, Stl-SS, FPS, Rv3398c, FPS2, LeFPS1, PS, GGPS3, GGPS2, GGPP, crtE, BTS1, PaDC4:GGS, FS, GGPS6, paxG, OC, GGPS4
